# 3-mercaptopropionate dioxygenase
KEGG ortholog K24700
Symbol: mdo
EC: 1.13.11.91

[Functional classification]
* KEGG Orthology (KO) > Not Included in Pathway or Brite > Unclassified: metabolism > Enzymes with EC numbers
* Enzymes > 1. Oxidoreductases > 1.13  Acting on single donors with incorporation of molecular oxygen (oxygenases) > 1.13.11  With incorporation of two atoms of oxygen > 1.13.11.91  3-mercaptopropionate dioxygenase

[Genes in model organisms]
* Pseudomonas aeruginosa PAO1: PA2602

[Cross-references]
* COG: COG5553

[References]
* Bruland N et al. 3-mercaptopropionate dioxygenase, a cysteine dioxygenase homologue, catalyzes the initial step of 3-mercaptopropionate catabolism in the 3,3-thiodipropionic acid-degrading bacterium variovorax paradoxus. J Biol Chem 284:660-72 (2009) doi:10.1074/jbc.M806762200
* Tchesnokov EP et al. The cysteine dioxygenase homologue from Pseudomonas aeruginosa is a 3-mercaptopropionate dioxygenase. J Biol Chem 290:24424-37 (2015) doi:10.1074/jbc.M114.635672
